Causal activity model. Organism: Homo sapiens.

1. ATP-dependent activity, acting on DNA, enabled by RAD54B [PMID 16428451]
   occurs in: site of double-strand break [PMID 16428451]
   part of: double-strand break repair via homologous recombination [PMID 16428451]
   directly positively regulates (+) step 2 (RAD51 DNA strand exchange activity) [PMID 16428451]

2. DNA strand exchange activity, enabled by RAD51 [PMID 18417535]
   occurs in: site of double-strand break [PMID 26811421]
   part of: double-strand break repair via homologous recombination [PMID 17996710]
   directly positively regulates (+) step 3 (RAD54B ATP-dependent activity, acting on DNA) [PMID 16428451]

3. ATP-dependent activity, acting on DNA, enabled by RAD54B [PMID 16428451]
   occurs in: site of double-strand break [PMID 16428451]
   part of: double-strand break repair via homologous recombination [PMID 16428451]

Gene products: RAD51, RAD54B

Model: RAD51 and RAD54B cooperate in double-strand break repair via homologous recombination (Human)